Curated chemical-gene interactions, Comparative Toxicogenomics Database (part 5 of 27)
Organism: Mus musculus

- [the compound deficiency co-treated with Choline deficiency co-treated with Folic Acid deficiency] results in increased expression of CDKN3 mRNA (PMID 20938992)
- [the compound deficiency co-treated with Choline deficiency co-treated with Folic Acid deficiency] results in decreased methylation of CDO1 gene (PMID 20938992)
- [the compound deficiency co-treated with Choline deficiency co-treated with Folic Acid deficiency] results in increased expression of CDR2 mRNA (PMID 20938992)
- [the compound deficiency co-treated with Choline deficiency co-treated with Folic Acid deficiency] results in increased methylation of CDR2 gene (PMID 20938992)
- [the compound deficiency co-treated with Choline deficiency co-treated with Folic Acid deficiency] results in decreased expression of CDS2 mRNA (PMID 20938992)
- [the compound deficiency co-treated with Choline deficiency co-treated with Folic Acid deficiency] results in increased methylation of CDX2 gene (PMID 20938992)
- [the compound deficiency co-treated with Choline deficiency co-treated with Folic Acid deficiency] results in decreased methylation of CDYL gene (PMID 20938992)
- [the compound deficiency co-treated with Choline deficiency co-treated with Folic Acid deficiency] results in decreased methylation of CEBPA gene (PMID 20938992)
- [the compound deficiency co-treated with Choline deficiency] results in decreased expression of CEBPA mRNA (PMID 25712622)
- Quercetin inhibits the reaction [[the compound deficiency co-treated with Choline deficiency] results in decreased expression of CEBPA mRNA] (PMID 25712622)
- [the compound deficiency co-treated with Choline deficiency co-treated with Folic Acid deficiency] results in decreased expression of CEBPB protein (PMID 20548288)
- [[the compound deficiency co-treated with Choline deficiency co-treated with Folic Acid deficiency] results in increased expression of MIR155 mRNA] which results in decreased expression of CEBPB protein (PMID 20548288)
- [the compound deficiency co-treated with Choline deficiency] results in increased expression of CEBPB mRNA (PMID 25712622)
- Quercetin inhibits the reaction [[the compound deficiency co-treated with Choline deficiency] results in increased expression of CEBPB mRNA] (PMID 25712622)
- [the compound deficiency co-treated with Choline deficiency co-treated with Folic Acid deficiency] results in decreased expression of CECR2 mRNA (PMID 20938992)
- [the compound deficiency co-treated with Choline deficiency co-treated with Folic Acid deficiency] results in increased expression of CELA1 mRNA (PMID 20938992)
- [the compound deficiency co-treated with Choline deficiency co-treated with Folic Acid deficiency] results in increased methylation of CELF4 gene (PMID 20938992)
- [the compound deficiency co-treated with Choline deficiency co-treated with Folic Acid deficiency] results in decreased methylation of CELF6 gene (PMID 20938992)
- [the compound deficiency co-treated with Choline deficiency co-treated with Folic Acid deficiency] results in increased methylation of CELSR1 gene (PMID 20938992)
- [the compound deficiency co-treated with Choline deficiency co-treated with Folic Acid deficiency] results in decreased methylation of CELSR2 gene (PMID 20938992)
- [the compound deficiency co-treated with Choline deficiency co-treated with Folic Acid deficiency] results in decreased expression of CELSR3 mRNA (PMID 20938992)
- [the compound deficiency co-treated with Choline deficiency co-treated with Folic Acid deficiency] results in increased methylation of and results in decreased expression of CELSR3 (PMID 20938992)
- [the compound deficiency co-treated with Choline deficiency co-treated with Folic Acid deficiency] results in increased methylation of CELSR3 gene (PMID 20938992)
- [the compound deficiency co-treated with Choline deficiency co-treated with Folic Acid deficiency] results in decreased methylation of CEMIP2 gene (PMID 20938992)
- [the compound deficiency co-treated with Choline deficiency co-treated with Folic Acid deficiency] results in decreased methylation of CENPA gene (PMID 20938992)
- [the compound deficiency co-treated with Choline deficiency co-treated with Folic Acid deficiency] results in increased expression of CENPE mRNA (PMID 20938992)
- [the compound deficiency co-treated with Choline deficiency co-treated with Folic Acid deficiency] results in increased expression of CENPF mRNA (PMID 20938992)
- [the compound deficiency co-treated with Choline deficiency co-treated with Folic Acid deficiency] results in increased expression of CENPH mRNA (PMID 20938992)
- [the compound deficiency co-treated with Choline deficiency co-treated with Folic Acid deficiency] results in decreased methylation of CENPN gene (PMID 20938992)
- [the compound deficiency co-treated with Choline deficiency co-treated with Folic Acid deficiency] results in increased expression of CEP112 mRNA (PMID 20938992)
- [the compound deficiency co-treated with Choline deficiency co-treated with Folic Acid deficiency] results in increased expression of CEP170 mRNA (PMID 20938992)
- [the compound deficiency co-treated with Choline deficiency co-treated with Folic Acid deficiency] results in increased expression of CEP55 mRNA (PMID 20938992)
- [the compound deficiency co-treated with Choline deficiency co-treated with Folic Acid deficiency] results in decreased methylation of CEP95 gene (PMID 20938992)
- [the compound deficiency co-treated with Choline deficiency co-treated with Folic Acid deficiency] results in decreased methylation of CERKL gene (PMID 20938992)
- [the compound deficiency co-treated with Choline deficiency co-treated with Folic Acid deficiency] results in decreased methylation of CERS5 gene (PMID 20938992)
- [Choline deficiency co-treated with the compound deficiency] results in increased expression of CES1D mRNA (PMID 25178843)
- the compound inhibits the reaction [[Choline deficiency co-treated with the compound deficiency] results in increased expression of CES1D mRNA] (PMID 25178843)
- [the compound co-treated with Choline co-treated with Folic Acid co-treated with Betaine co-treated with Vitamin B 12 co-treated with Zinc co-treated with Phenobarbital] results in increased expression of CES2C mRNA (PMID 33549593)
- [the compound deficiency co-treated with Choline deficiency co-treated with Folic Acid deficiency] results in increased methylation of CETN3 gene (PMID 20938992)
- [the compound deficiency co-treated with Choline deficiency co-treated with Folic Acid deficiency] results in increased expression of CETN4 mRNA (PMID 20938992)
- [the compound deficiency co-treated with Choline deficiency co-treated with Folic Acid deficiency] results in decreased methylation of CFDP1 gene (PMID 20938992)
- [the compound deficiency co-treated with Choline deficiency co-treated with Folic Acid deficiency] results in decreased methylation of CFLAR gene (PMID 20938992)
- [the compound deficiency co-treated with Choline deficiency co-treated with Folic Acid deficiency] results in increased expression of CFTR mRNA (PMID 20938992)
- [the compound deficiency co-treated with Choline deficiency co-treated with Folic Acid deficiency] results in increased methylation of CGGBP1 gene (PMID 20938992)
- [the compound deficiency co-treated with Choline deficiency co-treated with Folic Acid deficiency] results in decreased expression of CGNL1 mRNA (PMID 20938992)
- [the compound deficiency co-treated with Choline deficiency co-treated with Folic Acid deficiency] results in increased expression of CGREF1 mRNA (PMID 20938992)
- [the compound deficiency co-treated with Choline deficiency co-treated with Folic Acid deficiency] results in decreased methylation of CHAC1 gene (PMID 20938992)
- [the compound deficiency co-treated with Choline deficiency co-treated with Folic Acid deficiency] results in increased methylation of CHCHD10 gene (PMID 20938992)
- [the compound deficiency co-treated with Choline deficiency co-treated with Folic Acid deficiency] results in decreased methylation of CHCHD4 gene (PMID 20938992)
- [the compound deficiency co-treated with Choline deficiency co-treated with Folic Acid deficiency] results in increased methylation of CHCHD7 gene (PMID 20938992)
- [the compound deficiency co-treated with Choline deficiency co-treated with Folic Acid deficiency] results in increased expression of CHD1L mRNA (PMID 20938992)
- [the compound deficiency co-treated with Choline deficiency co-treated with Folic Acid deficiency] results in increased expression of CHEK1 mRNA (PMID 20938992)
- [the compound deficiency co-treated with Choline deficiency co-treated with Folic Acid deficiency] results in decreased methylation of CHEK2 gene (PMID 20938992)
- [the compound deficiency co-treated with Choline deficiency co-treated with Folic Acid deficiency] results in decreased expression of CHES1 mRNA (PMID 20938992)
- [the compound deficiency co-treated with Choline deficiency co-treated with Folic Acid deficiency] results in increased expression of CHGB mRNA (PMID 20938992)
- [the compound deficiency co-treated with Choline deficiency co-treated with Folic Acid deficiency] results in decreased expression of CHIC1 mRNA (PMID 20938992)
- [the compound deficiency co-treated with Choline deficiency co-treated with Folic Acid deficiency] results in increased expression of CHIL3 mRNA (PMID 20938992)
- [the compound deficiency co-treated with Choline deficiency co-treated with Folic Acid deficiency] results in increased expression of CHIL4 mRNA (PMID 20938992)
- [Choline deficiency co-treated with Folic Acid deficiency co-treated with the compound deficiency] results in increased expression of CHKA mRNA (PMID 29127188)
- [the compound deficiency co-treated with Choline deficiency co-treated with Folic Acid deficiency] results in increased methylation of CHMP2A gene (PMID 20938992)
- [the compound deficiency co-treated with Choline deficiency co-treated with Folic Acid deficiency] results in increased methylation of CHMP4B gene (PMID 20938992)
- [the compound deficiency co-treated with Choline deficiency co-treated with Folic Acid deficiency] results in increased expression of CHN2 mRNA (PMID 20938992)
- [the compound deficiency co-treated with Choline deficiency co-treated with Folic Acid deficiency] results in decreased expression of CHPT1 mRNA (PMID 20938992)
- [the compound deficiency co-treated with Choline deficiency co-treated with Folic Acid deficiency] results in increased expression of CHRNB1 mRNA (PMID 20938992)
- [the compound deficiency co-treated with Choline deficiency co-treated with Folic Acid deficiency] results in increased expression of CHST11 mRNA (PMID 20938992)
- [the compound deficiency co-treated with Choline deficiency co-treated with Folic Acid deficiency] results in increased methylation of CHST3 gene (PMID 20938992)
- [the compound deficiency co-treated with Choline deficiency co-treated with Folic Acid deficiency] results in increased methylation of CHST5 gene (PMID 20938992)
- [the compound deficiency co-treated with Choline deficiency co-treated with Folic Acid deficiency] results in increased expression of CHST8 mRNA (PMID 20938992)
- [the compound deficiency co-treated with Choline deficiency co-treated with Folic Acid deficiency] results in increased methylation of CHST8 gene (PMID 20938992)
- [the compound deficiency co-treated with Choline deficiency co-treated with Folic Acid deficiency] results in decreased methylation of CHSY1 gene (PMID 20938992)
- [the compound deficiency co-treated with Choline deficiency co-treated with Folic Acid deficiency] results in increased methylation of CHSY3 gene (PMID 20938992)
- [the compound deficiency co-treated with Choline deficiency co-treated with Folic Acid deficiency] results in increased expression of CHTF18 mRNA (PMID 20938992)
- [the compound deficiency co-treated with Choline deficiency co-treated with Folic Acid deficiency] results in decreased methylation of CHURC1 gene (PMID 20938992)
- [the compound deficiency co-treated with Choline deficiency co-treated with Folic Acid deficiency] results in increased methylation of CIAPIN1 gene (PMID 20938992)
- [Choline deficiency co-treated with Folic Acid deficiency co-treated with the compound deficiency] results in increased expression of CIDEA mRNA (PMID 29127188)
- [the compound deficiency co-treated with Choline deficiency co-treated with Folic Acid deficiency] results in increased methylation of CILP2 gene (PMID 20938992)
- [the compound deficiency co-treated with Choline deficiency co-treated with Folic Acid deficiency] results in decreased methylation of CISD3 gene (PMID 20938992)
- [the compound deficiency co-treated with Choline deficiency co-treated with Folic Acid deficiency] results in decreased methylation of CITED1 gene (PMID 20938992)
- [the compound deficiency co-treated with Choline deficiency co-treated with Folic Acid deficiency] results in increased expression of CITED4 mRNA (PMID 20938992)
- [the compound deficiency co-treated with Choline deficiency co-treated with Folic Acid deficiency] results in increased expression of CKAP2 mRNA (PMID 20938992)
- [the compound deficiency co-treated with Choline deficiency co-treated with Folic Acid deficiency] results in increased expression of CKAP2L mRNA (PMID 20938992)
- [the compound deficiency co-treated with Choline deficiency co-treated with Folic Acid deficiency] results in increased expression of CKB mRNA (PMID 20938992)
- [the compound deficiency co-treated with Choline deficiency co-treated with Folic Acid deficiency] results in increased expression of CKLF mRNA (PMID 20938992)
- [the compound deficiency co-treated with Choline deficiency co-treated with Folic Acid deficiency] results in increased expression of CLCA2 mRNA (PMID 20938992)
- [the compound co-treated with Choline co-treated with Folic Acid co-treated with Betaine co-treated with Vitamin B 12 co-treated with Zinc co-treated with Phenobarbital] results in increased expression of CLCF1 mRNA (PMID 33549593)
- [the compound deficiency co-treated with Choline deficiency co-treated with Folic Acid deficiency] results in increased expression of CLCF1 mRNA (PMID 20938992)
- [the compound deficiency co-treated with Choline deficiency co-treated with Folic Acid deficiency] results in increased methylation of CLCF1 gene (PMID 20938992)
- [the compound deficiency co-treated with Choline deficiency co-treated with Folic Acid deficiency] results in increased expression of CLCN5 mRNA (PMID 20938992)
- [the compound deficiency co-treated with Choline deficiency co-treated with Folic Acid deficiency] results in decreased methylation of CLDN10 gene (PMID 20938992)
- [the compound deficiency co-treated with Choline deficiency co-treated with Folic Acid deficiency] results in increased expression of CLDN23 mRNA (PMID 20938992)
- [the compound deficiency co-treated with Choline deficiency co-treated with Folic Acid deficiency] results in increased expression of CLDN4 mRNA (PMID 20938992)
- [the compound deficiency co-treated with Choline deficiency co-treated with Dietary Fats] promotes the reaction [cyanoginosin LR results in decreased expression of CLDN5 protein] (PMID 34416350)
- NLRP3 protein affects the reaction [[the compound deficiency co-treated with Choline deficiency co-treated with Dietary Fats] promotes the reaction [cyanoginosin LR results in decreased expression of CLDN5 protein]] (PMID 34416350)
- [the compound deficiency co-treated with Choline deficiency co-treated with Folic Acid deficiency] results in increased methylation of CLDN6 gene (PMID 20938992)
- [the compound deficiency co-treated with Choline deficiency co-treated with Folic Acid deficiency] results in increased expression of CLDN7 mRNA (PMID 20938992)
- [the compound deficiency co-treated with Choline deficiency co-treated with Folic Acid deficiency] results in increased expression of CLEC4A2 mRNA (PMID 20938992)
- [the compound deficiency co-treated with Choline deficiency co-treated with Folic Acid deficiency] results in increased expression of CLEC4A3 mRNA (PMID 20938992)
- [the compound deficiency co-treated with Choline deficiency co-treated with Folic Acid deficiency] results in increased expression of CLEC4B1 mRNA (PMID 20938992)
- [the compound deficiency co-treated with Choline deficiency co-treated with Folic Acid deficiency] results in increased expression of CLEC4D mRNA (PMID 20938992)
- [the compound deficiency co-treated with Choline deficiency co-treated with Folic Acid deficiency] results in increased expression of CLEC4N mRNA (PMID 20938992)
- [the compound deficiency co-treated with Choline deficiency co-treated with Folic Acid deficiency] results in increased expression of CLEC5A mRNA (PMID 20938992)
- [the compound deficiency co-treated with Choline deficiency co-treated with Folic Acid deficiency] results in increased expression of CLEC7A mRNA (PMID 20938992)
- [the compound deficiency co-treated with Choline deficiency co-treated with Folic Acid deficiency] results in increased methylation of CLIC4 gene (PMID 20938992)
- [the compound deficiency co-treated with Choline deficiency co-treated with Folic Acid deficiency] results in increased expression of CLIC6 mRNA (PMID 20938992)
- [the compound deficiency co-treated with Choline deficiency co-treated with Folic Acid deficiency] results in decreased methylation of CLINT1 gene (PMID 20938992)
- [the compound deficiency co-treated with Choline deficiency co-treated with Folic Acid deficiency] results in decreased methylation of CLIP1 gene (PMID 20938992)
- [the compound deficiency co-treated with Choline deficiency co-treated with Folic Acid deficiency] results in decreased methylation of CLK4 gene (PMID 20938992)
- [the compound deficiency co-treated with Choline deficiency co-treated with Folic Acid deficiency] results in increased expression of CLN6 mRNA (PMID 20938992)
- [the compound deficiency co-treated with Choline deficiency co-treated with Folic Acid deficiency] results in decreased methylation of CLNS1A gene (PMID 20938992)
- [the compound deficiency co-treated with Choline deficiency co-treated with Folic Acid deficiency] results in increased expression of CLSTN1 mRNA (PMID 20938992)
- [the compound deficiency co-treated with Choline deficiency co-treated with Folic Acid deficiency] results in decreased expression of CLTB mRNA (PMID 20938992)
- [the compound deficiency co-treated with Choline deficiency co-treated with Folic Acid deficiency] results in decreased methylation of CLTC gene (PMID 20938992)
- [the compound deficiency co-treated with Choline deficiency co-treated with Folic Acid deficiency] results in increased methylation of CLYBL gene (PMID 20938992)
- [the compound deficiency co-treated with Choline deficiency co-treated with Folic Acid deficiency] results in decreased methylation of CMPK2 gene (PMID 20938992)
- [the compound deficiency co-treated with Choline deficiency co-treated with Folic Acid deficiency] results in increased expression of CMTM2A mRNA (PMID 20938992)
- [the compound deficiency co-treated with Choline deficiency co-treated with Folic Acid deficiency] results in increased methylation of CMTM6 gene (PMID 20938992)
- [the compound deficiency co-treated with Choline deficiency co-treated with Folic Acid deficiency] results in increased expression of CMTM7 mRNA (PMID 20938992)
- [the compound deficiency co-treated with Choline deficiency co-treated with Folic Acid deficiency] results in increased methylation of CNNM2 gene (PMID 20938992)
- [the compound deficiency co-treated with Choline deficiency co-treated with Folic Acid deficiency] results in decreased methylation of CNNM3 gene (PMID 20938992)
- [the compound deficiency co-treated with Choline deficiency co-treated with Folic Acid deficiency] results in increased methylation of CNOT7 gene (PMID 20938992)
- [the compound deficiency co-treated with Choline deficiency co-treated with Folic Acid deficiency] results in increased methylation of and results in decreased expression of CNOT8 (PMID 20938992)
- [the compound deficiency co-treated with Choline deficiency co-treated with Folic Acid deficiency] results in increased methylation of CNOT8 gene (PMID 20938992)
- [the compound deficiency co-treated with Choline deficiency co-treated with Folic Acid deficiency] results in increased methylation of CNR1 gene (PMID 20938992)
- [the compound deficiency co-treated with Choline deficiency co-treated with Folic Acid deficiency] results in decreased methylation of CNTLN gene (PMID 20938992)
- [the compound deficiency co-treated with Choline deficiency co-treated with Folic Acid deficiency] results in decreased methylation of COG1 gene (PMID 20938992)
- [the compound deficiency co-treated with Choline deficiency co-treated with Folic Acid deficiency] results in increased expression of COL16A1 mRNA (PMID 20548288, 20938992)
- 5-(3-methoxy-5-(4-methoxystyryl)phenoxy)-2,2-dimethylpentanoic acid analog inhibits the reaction [[the compound deficiency co-treated with Choline deficiency] results in increased expression of COL1A1 mRNA] (PMID 30745416)
- alisol A 24-acetate inhibits the reaction [[the compound deficiency co-treated with Choline deficiency] results in increased expression of COL1A1 mRNA] (PMID 27773935)
- Bezafibrate inhibits the reaction [[Choline deficiency co-treated with the compound deficiency] results in increased expression of COL1A1 mRNA] (PMID 18513333)
- caryophyllene inhibits the reaction [[the compound deficiency co-treated with Choline deficiency] results in increased expression of COL1A1 mRNA] (PMID 29097836)
- Chenodeoxycholic Acid inhibits the reaction [[the compound deficiency co-treated with Choline deficiency] results in increased expression of COL1A1 mRNA] (PMID 27773935)
- [Choline deficiency co-treated with the compound deficiency] results in increased expression of COL1A1 mRNA (PMID 18513333)
- CYBB protein affects the reaction [[the compound deficiency co-treated with Choline deficiency] results in increased expression of COL1A1 mRNA] (PMID 39500482)
- CYBB protein affects the reaction [[the compound deficiency co-treated with Choline deficiency] results in increased expression of COL1A1 protein] (PMID 39500482)
- Fenofibrate inhibits the reaction [[the compound deficiency co-treated with Choline deficiency] results in increased expression of COL1A1 mRNA] (PMID 19593819)
- fuzheng huayu inhibits the reaction [[the compound deficiency co-treated with Choline deficiency] results in increased expression of COL1A1 mRNA] (PMID 38042390)
- [the compound deficiency co-treated with Choline deficiency co-treated with Dietary Fats] results in increased expression of COL1A1 mRNA (PMID 31678261)
- [the compound deficiency co-treated with Choline deficiency co-treated with Folic Acid deficiency] results in increased expression of COL1A1 mRNA (PMID 20548288, 20938992)
- [the compound deficiency co-treated with Choline deficiency] results in increased expression of COL1A1 mRNA (PMID 19593819, 20697377, 22915297)
- [the compound deficiency co-treated with Choline deficiency] results in increased expression of COL1A1 protein (PMID 39500482)
- NLRP3 protein affects the reaction [[the compound deficiency co-treated with Choline deficiency] results in increased expression of COL1A1 mRNA] (PMID 39500482)
- NLRP3 protein affects the reaction [[the compound deficiency co-treated with Choline deficiency] results in increased expression of COL1A1 protein] (PMID 39500482)
- NR0B2 protein promotes the reaction [Fenofibrate inhibits the reaction [[the compound deficiency co-treated with Choline deficiency] results in increased expression of COL1A1 mRNA]] (PMID 19593819)
- obeticholic acid inhibits the reaction [[the compound deficiency co-treated with Choline deficiency] results in increased expression of COL1A1 mRNA] (PMID 30745416)
- olaparib inhibits the reaction [[the compound deficiency co-treated with Choline deficiency] results in increased expression of COL1A1 mRNA] (PMID 27984176)
- pirinixic acid inhibits the reaction [[the compound deficiency co-treated with Choline deficiency] results in increased expression of COL1A1 mRNA] (PMID 19593819)
- Quercetin inhibits the reaction [[the compound deficiency co-treated with Choline deficiency] results in increased expression of COL1A1 mRNA] (PMID 22915297)
- Resveratrol inhibits the reaction [[the compound deficiency co-treated with Choline deficiency] results in increased expression of COL1A1 mRNA] (PMID 30745416)
- Smoke affects the reaction [[the compound deficiency co-treated with Choline deficiency co-treated with Dietary Fats] results in increased expression of COL1A1 mRNA] (PMID 31678261)
- tianhuang inhibits the reaction [[the compound deficiency co-treated with Choline deficiency] results in increased expression of COL1A1 mRNA] (PMID 38042390)
- Ursolic Acid inhibits the reaction [[the compound deficiency co-treated with Choline deficiency] results in increased expression of COL1A1 mRNA] (PMID 39500482)
- Ursolic Acid inhibits the reaction [[the compound deficiency co-treated with Choline deficiency] results in increased expression of COL1A1 protein] (PMID 39500482)
- alisol A 24-acetate inhibits the reaction [[the compound deficiency co-treated with Choline deficiency] results in increased expression of COL1A2 mRNA] (PMID 27773935)
- Chenodeoxycholic Acid inhibits the reaction [[the compound deficiency co-treated with Choline deficiency] results in increased expression of COL1A2 mRNA] (PMID 27773935)
- [the compound deficiency co-treated with Choline deficiency co-treated with Folic Acid deficiency] results in increased expression of COL1A2 mRNA (PMID 20548288, 20938992)
- [the compound deficiency co-treated with Choline deficiency] results in increased expression of COL1A2 mRNA (PMID 27773935)
- [the compound deficiency co-treated with Choline deficiency co-treated with Folic Acid deficiency] results in decreased expression of COL20A1 mRNA (PMID 20938992)
- [the compound deficiency co-treated with Choline deficiency co-treated with Folic Acid deficiency] results in increased expression of COL22A1 mRNA (PMID 20938992)
- [the compound deficiency co-treated with Choline deficiency co-treated with Folic Acid deficiency] results in increased methylation of COL27A1 gene (PMID 20938992)
- [the compound deficiency co-treated with Choline deficiency co-treated with Folic Acid deficiency] results in increased methylation of COL2A1 gene (PMID 20938992)
- [the compound deficiency co-treated with Choline deficiency co-treated with Folic Acid deficiency] results in increased expression of COL3A1 mRNA (PMID 20548288, 20938992)
- [the compound deficiency co-treated with Choline deficiency] results in increased expression of COL3A1 mRNA (PMID 22915297)
- Quercetin inhibits the reaction [[the compound deficiency co-treated with Choline deficiency] results in increased expression of COL3A1 mRNA] (PMID 22915297)
- [the compound deficiency co-treated with Choline deficiency co-treated with Dietary Fats] results in increased expression of COL4A1 mRNA (PMID 31678261)
- [the compound deficiency co-treated with Choline deficiency co-treated with Folic Acid deficiency] results in increased expression of COL4A1 mRNA (PMID 20938992)
- [the compound deficiency co-treated with Choline deficiency] results in increased expression of COL4A1 mRNA (PMID 28133511)
- Smoke affects the reaction [[the compound deficiency co-treated with Choline deficiency co-treated with Dietary Fats] results in increased expression of COL4A1 mRNA] (PMID 31678261)
- [the compound deficiency co-treated with Choline deficiency co-treated with Folic Acid deficiency] results in increased expression of COL4A6 mRNA (PMID 20548288, 20938992)
- [the compound deficiency co-treated with Choline deficiency co-treated with Folic Acid deficiency] results in increased expression of COL5A2 mRNA (PMID 20548288, 20938992)
- [the compound deficiency co-treated with Choline deficiency co-treated with Folic Acid deficiency] results in increased expression of COL6A1 mRNA (PMID 20548288, 20938992)
- [the compound deficiency co-treated with Choline deficiency co-treated with Folic Acid deficiency] results in increased expression of COL6A3 mRNA (PMID 20938992)
- [the compound deficiency co-treated with Choline deficiency co-treated with Folic Acid deficiency] results in increased expression of COL8A1 mRNA (PMID 20938992)
- [the compound deficiency co-treated with Choline deficiency co-treated with Folic Acid deficiency] results in increased methylation of COL8A2 gene (PMID 20938992)
- [the compound deficiency co-treated with Choline deficiency co-treated with Folic Acid deficiency] results in increased methylation of COLEC12 gene (PMID 20938992)
- [the compound deficiency co-treated with Choline deficiency co-treated with Folic Acid deficiency] results in decreased methylation of COMMD7 gene (PMID 20938992)
- [the compound deficiency co-treated with Choline deficiency co-treated with Folic Acid deficiency] results in decreased methylation of COMMD8 gene (PMID 20938992)
- [the compound deficiency co-treated with Choline deficiency co-treated with Folic Acid deficiency] results in decreased methylation of and results in increased expression of COMTD1 (PMID 20938992)

Compound: Methionine (MeSH D008715)
